Tilletia caries Drug Metabolism (SMP0128547)

Organism: Homo sapiens
Category: Metabolic

Compounds and other labels in the diagram:
Amino acids; Protein